phosphatidylglycerol biosynthesis II (non-plastidic)

Organism: Arabidopsis thaliana
Source: AraCyc 15.0

Reactions in order:
[CDP-diacylglycerol biosynthesis I]
1. glycerone phosphate + NAD(P)H + H+ => sn-glycerol 3-phosphate + NAD(P)+ (EC 1.1.1.94; GLYC3PDEHYDROGBIOSYN-RXN)
   enzyme: glycerol-3-phosphate dehydrogenase (NAD(P)+), encoded by GPDHp (AT5G40610.1); located in chloroplast; evidence: experimental
2. a long-chain acyl-CoA + sn-glycerol 3-phosphate => a 1-acyl-sn-glycerol 3-phosphate + coenzyme A (EC 2.3.1.15; RXN-1381)
   enzyme: acyl-CoA:sn-glycerol-3-phosphate 1-O-acyltransferase, encoded by AT3G11325.2, AT1G02390.1, AT4G01950.2; evidence: computational
   enzyme: glycerol-3-phosphate O-acyltransferase, encoded by GPAT9 (AT5G60620); evidence: computational
   enzyme: glycerol-3-phosphate O-acyltransferase, encoded by GPAT6 (AT2G38110.1), GPAT4 (AT1G01610.1), AT5G06090.1, AT3G11430.1; evidence: experimental, PMID 12897259
   enzyme: glycerol-3-phosphate acyltransferase, encoded by GPAT2 (At1g02390); evidence: computational
   enzyme: glycerol-3-phosphate O-acyltransferase, encoded by GPAT8 (AT4G00400.1); evidence: author statement, experimental, PMID 17991776
   enzyme: glycerol-3-phosphate O-acyltransferase, encoded by GPAT1 (AT1G06520.1); located in mitochondrion, endoplasmic reticulum membrane; evidence: experimental, PMID 12897259
   enzyme: glycerol-3-phosphate O-acyltransferase, encoded by ATS1 (AT1G32200.1); located in chloroplast stroma
3. a long-chain acyl-CoA + a 1-acyl-sn-glycerol 3-phosphate => a 1,2-diacyl-sn-glycerol 3-phosphate + coenzyme A (EC 2.3.1.51; RXN-1623)
   enzyme: 1-acylglycerol-3-phosphate O-acyltransferase, encoded by AT3G57650.1, AT1G51260.1; evidence: computational, experimental, PMID 15772283
   enzyme: 1-acylglycerol-3-phosphate O-acyltransferase, encoded by AT3G18850.1, AT4G24160.1, AT1G75020.1; evidence: computational
   enzyme: 1-acylglycerol-3-phosphate O-acyltransferase, encoded by ATS2 (AT4G30580.1); evidence: experimental, PMID 15169931
   enzyme: acyl-CoA:1-acyl-sn-glycerol-3-phosphate 2-O-acyltransferase, encoded by AT1G64670.2; evidence: computational
4. CTP + a 1,2-diacyl-sn-glycerol 3-phosphate + H+ => a CDP-diacylglycerol + diphosphate (EC 2.7.7.41; CDPDIGLYSYN-RXN)
   enzyme: CDP-diacylglycerol synthase, encoded by CDS1 (AT1G62430.1); evidence: experimental, PMID 9085581
   enzyme: phosphatidate cytidylyltransferase, encoded by CDS3 (AT4G26770.1), CDS2 (AT4G22340.3); evidence: computational, experimental, PMID 20442275
   enzyme: phosphatidate cytidylyltransferase, encoded by CDS4 (AT2G45150.1), CDS5 (AT3G60620.1); located in plastid membrane, plastid; evidence: computational, experimental, PMID 20442275
   enzyme: phosphatidate cytidylyltransferase, encoded by AT3G47630.2; evidence: computational
5. a CDP-diacylglycerol + sn-glycerol 3-phosphate => CMP + 1-(3-sn-phosphatidyl)-sn-glycerol 3-phosphate + H+ (EC 2.7.8.5; PHOSPHAGLYPSYN-RXN)
   enzyme: phosphatidylglycerolphosphate synthase, encoded by pgps2 (AT3G55030.1); cofactors: Mn2+; activated by Triton X-100; inhibited by Ca2+; Km sn-glycerol 3-phosphate 62 µM, a CDP-diacylglycerol 17 µM; evidence: experimental, PMID 11741606
   enzyme: CDP-diacylglycerol glycerol-3-phosphate 3-phosphatidyltransferase, encoded by pgps1 (AT2G39290.1); activated by Triton X-100; inhibited by Ca2+; located in chloroplast, mitochondrion; evidence: experimental, PMID 11741606
6. 1-(3-sn-phosphatidyl)-sn-glycerol 3-phosphate + H2O => an L-1-phosphatidyl-sn-glycerol + phosphate (EC 3.1.3.27; PGPPHOSPHA-RXN)
   enzyme: phosphatidylglycerophosphatase, encoded by AT2G35680.1, AT5G56610.1, AT3G58830.2; evidence: computational

Genes (30): GPDHp, AT3G11325, GPAT9, GPAT2, GPAT6, GPAT8, GPAT4, GPAT1, GPAT7, GPAT5, GPAT3, ATS1, LPAT2, LPAT5, ATS2, AT4G24160, LPAT3, LPAT4, BDG1, CDS1, AT4G26770, CDS4, CDS5, AT3G47630, CDS2, PGPS2, PGP1, AT2G35680, AT5G56610, AT3G58830

Identifier: PWY4FS-8
Pathway class: Phosphatidylglycerol Biosynthesis
Sub-pathways: CDP-diacylglycerol biosynthesis I
Evidence: experimental

Summary:
The biosynthesis of phosphatidylglycerol occurs at three subcellular locations, chloroplast, mitochondrion and ER. The chloroplastidic pathway (phosphatidylglycerol biosynthesis I (plastidic)) utilizes acyl-ACP as the acyl-donor [PMID 16774646], whereas the non-chloroplastidic pathway (depicted here) uses acyl-CoA as the acyl-donor.
